Regulon: Mce2R regulon
Species: Rhodococcus erythropolis PR4
Database: RegPrecise 3
Biological process: Fatty acid metabolism
Regulator family: GntR/Others
Regulator locus tag: RER_01500
Regulog: Mce2R - Nocardiaceae
Regulator type: Transcription factor
Size: 2 genes in 1 operons
Method: comparative genomics reconstruction; positions are relative to the first gene's start codon

Regulated operons:
Operon mce2R-fah
  Site: CTAACTGGTCATACCACTTGA at -52 (score 5.8)
  mce2R (RER_01500): Transcriptional regulator, GntR family
  fah (RER_01490): Fatty acid hydroxylase FAH1P
